Published model iCB925: Pyrimidine synthesis
Organism: an organism that the file does not name
6 reactions and 3 genes.
The model file names no subsystems; reactions are grouped by the subsystem or pathway that their identifiers have in BiGG, VMH, KEGG or MetaCyc, so a group may be only a fragment of its pathway.

reaction | equation | compartment | EC | gene rule | PMID
URIK4 | uri + utp → h + udp + ump | cytoplasm | - | Cbei_2856 or Cbei_4512 | -
URIK5 | datp + uri → dadp + h + ump | cytoplasm | - | Cbei_2856 or Cbei_4512 | -
URIK6 | dttp + uri → dtdp + h + ump | cytoplasm | - | Cbei_2856 or Cbei_4512 | -
URIK7 | dctp + uri → dcdp + h + ump | cytoplasm | - | Cbei_2856 or Cbei_4512 | -
URIK8 | dutp + uri → dudp + h + ump | cytoplasm | - | Cbei_2856 or Cbei_4512 | -
URIK9 | dgtp + uri → dgdp + h + ump | cytoplasm | - | Cbei_1559 or Cbei_2856 or Cbei_4512 | -

Genes: Cbei_2856, Cbei_4512, Cbei_1559